LYN-PAG1-STAT3 complex
Homo sapiens, CORUM

B-non-Hodgkin lymphomas use a raft-associated signalosome made of the constitutively active LYN kinase, the tyrosine phosphorylated PAG1 adaptor, and tyrosine phosphorylated STAT3 transcription factor. Stable association of the signalosome with B-NHL rafts requires (1) a Lyn kinase (auto)phosphorylated in its regulatory and active site tyrosines, (2) a PAG adaptor phosphorylated at tyrosine 317 and bound to Lyn SH2 via phosphotyrosine 299 and neighboring residues, and (3) a tyrosine phosphorylated STAT3 linked via SH2 to the regulatory, C-terminal tyrosine of Lyn.

Synonyms: Signalosome
Functions: cell death; membrane raft
Disease: An oncogenic role for Lyn was shown after exposure of B-NHL lines to Lyn inhibitors.
Cell line: SUDHL6 cells
Purification: coimmunoprecipitation
Reference: PMID 18070987

Subunits (3):
- LYN (LYN proto-oncogene, Src family tyrosine kinase): Tyrosine-protein kinase Lyn
- PAG1 (phosphoprotein membrane anchor with glycosphingolipid microdomains 1): Phosphoprotein associated with glycosphingolipid-enriched microdomains 1
- STAT3 (signal transducer and activator of transcription 3): Signal transducer and activator of transcription 3
